Organism: Homo sapiens
Source: CORUM
Cell line: HEK293 cells
Purification: coimmunoprecipitation
Reference: PMID 19608645

Subunits (2):
- EZR (ezrin): Ezrin
- PTH1R (parathyroid hormone 1 receptor): Parathyroid hormone/parathyroid hormone-related peptide receptor

Complex: Ezrin-PTH1R complex
Functions: G protein-coupled receptor signaling pathway
